Mercury (part 1 of 2)
Homo sapiens, Comparative Toxicogenomics Database, MeSH D008628

Mercury results in increased expression of mRNA:
- ABCG1, ALG3, ANKHD1, BANK1, BCOR, BIRC3, BUB1, CA3, CD226, CD40, CDK5R1, CFD, CLASP2, CLPTM1, COL4A3, CPZ, CSPG5, CTBP1, CYP2U1, DAB1, DOCK10, DPYSL4, DTNA, EEA1, EFNB1, EMX2, EN1, ESR2, ETFB, EZH1, FABP7, FAM106A, FGF2, GABRA6, GAS7, GLRA3, GNGT1, GNRH1, H2AC11, H3C11, HABP4, HEPH, HNF1A, HNRNPH3, HOXB6, HSP90AA1, HTN1, HTR7, IFNA8, IMPG1, KCNH2, KMT2B, LAMB4, LRRFIP1, MACF1, MAGEB4, MAP2K2, MED16, MEOX2, MFAP5, MT1H, MTF1, MVB12B, MYO1B, NAP1L1, NAV3, NCOA3, NGF, NHERF2, NMT2, PARK7, PDE4DIP, PEX14, PHOX2B, PIK3R4, PLGLB1, PLPPR4, POU2F3, PPIA, PPP1R12A, RAC1, RBM12B-AS1, RHOBTB2, RIG, RNF138, RUBCNL, SAA2, SAP30, SCAF4, SCG3, SEC24C, SENP6, SH3GLB2, SH3PXD2A, SMIM14, SOX18, SPTBN1, TAC1, TGFB2, TM2D1, TOX3, TPM2, UQCRB, USP39, USPL1, VWA1, YBX1, ZBTB1, ZBTB10, ZNF80 (PMID 16823088)
- ABCG2, ADM, ANXA2, BHLHE40, CCNB2, CDKN3, CKS2, ENPP1, ETS2, FOSL1, GCLC, GLA, H4C3, HMGN2, ITGB3BP, MCM2, NUP107, PPIH, PTTG1, RACGAP1, RBPMS, RNASEH2A, SMC4, SNRPA, SPP1, SRSF2, SRSF7, TNFAIP3, TNFAIP8, TRIP13, TXNRD1, TYMS, UBE2C, UGCG, ZWINT (PMID 17547211)
- ABL1, ALS2, ARID1A, BMPR2, BRAF, CAPZB, CNOT3, CSRNP2, FLNB, FOXK1, GNLY, HLA-DQB1, HOXB4, KRT1, MAFF, MAP9, MSH6, NCAPD3, NFATC4, NTRK3, SCARB1, SH3BP2, SLC11A1, SMAD2, SSBP1, ZBTB16, ZBTB38 (PMID 19937285)
- HMOX1, HSPA1A (PMID 17244614)
- NQO1, VIM (PMID 26600472)

Mercury results in decreased expression of mRNA:
- AKT2, ARF4, ATP6V1A, BAG6, BUB3, CALM3, CCR2, CD84, CLTC, CYB561, DNAH1, EIF3F, ELP1, FCGR3A, FCRLA, FN1, HDGFP1, HLA-DQA1, HLA-DQB1, HS1BP3, IL3RA, IVNS1ABP, LANCL1, LEPR, LILRA2, LMNA, MORF4L2, MTMR11, MYC, NDUFS2, PDS5B, PPP1R15A, PRDX6, RNASEH1, RNASEH2A, RPL19, RPL28, RPS5, SHC1, SLIT3, SRF, SSR2, TMF1, TWF2, UBE2N, YWHAZ (PMID 16823088)
- ANK1, AP2A2, ARHGEF28, BAD, BCL2L11, BDNF, CADM1, CEBPD, DIRAS1, FERD3L, FOXI1, GCLM, GGT1, HIF3A, KLF12, KLF2, LANCL2, MTRF1, NLRP1, NOD1, PIKFYVE, PMCH, PPT2, PXDN, RALGAPA1, RNF141, RRBP1, RTN4, SFRP1, SLC25A22, SLC7A2, SSTR3, STUB1, SUB1, TCF3, TRIB3, ZNF10, ZNF174, ZNF254 (PMID 19937285)
- A2M, ACP2, ACSL1, AKR1B1, ALDH6A1, AZGP1, CFB, CIDEB, CLGN, CLPTM1, CRYAA, F10, F5, FURIN, GGCX, GPER1, GSN, IFRD1, IL17RB, ITIH3, LIPA, MGAT2, OS9, PDIA4, PGC, PNMA1, PSPH, RELN, SERPINB1, SERPINC1, TNFSF10, TSPAN7, TST, VTN (PMID 17547211)
- MIR10A, MIR151A, MIR190B, MIR193B, MIR423, MIR520D, MIR96, MIRLET7B, MIRLET7C, MIRLET7D, MIRLET7G, MIRLET7I (PMID 26252056)
- MT-CO1, MT-ND1, MT-ND5 (PMID 39947444)
- CDH1 (PMID 26600472)
- SLC11A2 (PMID 25772431)

Mercury affects the expression of protein:
- A1BG, APOA2, C3, C6, CFB, CP, CPN2, GSN, HPX, ITIH1, ITIH4, SERPINA3, SERPING1 (PMID 22030286)

Mercury affects the expression of mRNA:
- CLK1, POGK, POLD2, RNGTT, SZRD1, TK2 (PMID 16823088)
- ABCA1, ARID4A, JAK2, MAN1B1, PIAS2 (PMID 23920476)

Mercury results in decreased activity of protein:
- CA1, CA2 (PMID 18237030)
- G6PD, GSR (PMID 10798623)
- AQP1 (PMID 24028651)
- AQP10 (PMID 11573934)
- CPOX (PMID 16214298)
- FECH (PMID 2347080)
- MPO (PMID 15557676)
- PON1 (PMID 21543280)
- UROD (PMID 15967199)

Mercury results in increased expression of protein:
- IFNG, IL1B, TNF (PMID 20176347)
- CXCL8, IL6 (PMID 18393961)
- GPX1, SELENOP (PMID 16451871)
- MME (PMID 25673500)

Mercury results in increased activity of protein:
- ACHE (PMID 10798623)
- CASP3 (PMID 16823075)
- HSF1 (PMID 17244614)

Mercury binds to protein:
- PARK7 (PMID 23792957)
- TXN (PMID 18321861)

Mercury results in increased secretion of protein alternative form:
- APP (PMID 25673500)

Mercury results in increased secretion of protein modified form:
- APP (PMID 12182891)

Mercury affects the activity of protein:
- AQP10 (PMID 12084581)

Mercury results in decreased methylation of gene:
- COL26A1 (PMID 25748564)

Mercury results in increased activity of promoter:
- NFE2L2 (PMID 21643505)

Mercury affects the localization of protein:
- PXN (PMID 26600472)

Mercury results in increased methylation of gene:
- RND2 (PMID 21606628)

Mercury results in increased secretion of mRNA:
- S100B (PMID 30076900)

Mercury results in increased secretion of protein:
- TF (PMID 10798623)

Interactions in context:
- ABCB1 gene SNP affects the susceptibility to and affects the abundance of Mercury (PMID 27262785)
- [ABCB1 gene SNP affects the susceptibility to Mercury] which affects the abundance of Mercury (PMID 32946573)
- ABCC1 gene SNP affects the susceptibility to and affects the abundance of Mercury (PMID 27262785)
- ABCC2 gene SNP affects the susceptibility to and affects the abundance of Mercury (PMID 23052037, 27262785)
- ABCC2 protein affects the transport of [Mercury co-treated with Cysteine] (PMID 21134393)
- ABCC2 protein results in increased transport of Mercury (PMID 24039982)
- Adenosine Triphosphate affects the reaction [ABCC2 protein results in increased transport of Mercury] (PMID 24039982)
- [Diethylhexyl Phthalate co-treated with diisononyl phthalate co-treated with butylbenzyl phthalate co-treated with lead nitrate co-treated with Mercury] results in decreased expression of AHSG mRNA (PMID 32949613)
- ALAD gene polymorphism affects the abundance of Mercury (PMID 25728017)
- APOE gene polymorphism affects the susceptibility to Mercury (PMID 23603214)
- APOE polymorphism affects the susceptibility to Mercury (PMID 12897404)
- Estradiol inhibits the reaction [Mercury results in increased secretion of APP protein modified form] (PMID 12182891)
- Mercaptoethanol inhibits the reaction [Mercury results in decreased activity of AQP1 protein] (PMID 24028651)
- [Metals, Heavy results in increased abundance of Mercury] which results in increased secretion of B2M protein (PMID 39357351)
- [Lead co-treated with Cadmium co-treated with Mercury co-treated with Copper co-treated with Zinc co-treated with Manganese co-treated with Chromium co-treated with Nickel] results in increased expression of BAX protein (PMID 29115570)
- Luteolin affects the reaction [[Lead co-treated with Cadmium co-treated with Mercury co-treated with Copper co-treated with Zinc co-treated with Manganese co-treated with Chromium co-treated with Nickel] results in increased expression of BAX protein] (PMID 29115570)
- BDNF polymorphism affects the susceptibility to Mercury (PMID 16301096)
- [Diethylhexyl Phthalate co-treated with diisononyl phthalate co-treated with butylbenzyl phthalate co-treated with lead nitrate co-treated with Mercury] results in decreased expression of C4BPA mRNA (PMID 32949613)
- [Diethylhexyl Phthalate co-treated with diisononyl phthalate co-treated with butylbenzyl phthalate co-treated with lead nitrate co-treated with Mercury] results in decreased expression of CA9 mRNA (PMID 32949613)
- [Diethylhexyl Phthalate co-treated with diisononyl phthalate co-treated with butylbenzyl phthalate co-treated with lead nitrate co-treated with Mercury] results in decreased expression of CADM3 mRNA (PMID 32949613)
- [Diethylhexyl Phthalate co-treated with diisononyl phthalate co-treated with butylbenzyl phthalate co-treated with lead nitrate co-treated with Mercury] results in decreased expression of CASP14 mRNA (PMID 32949613)
- [Lead co-treated with Cadmium co-treated with Mercury co-treated with Copper co-treated with Zinc co-treated with Manganese co-treated with Chromium co-treated with Nickel] results in increased cleavage of CASP3 protein (PMID 29115570)
- Luteolin inhibits the reaction [[Lead co-treated with Cadmium co-treated with Mercury co-treated with Copper co-treated with Zinc co-treated with Manganese co-treated with Chromium co-treated with Nickel] results in increased cleavage of CASP3 protein] (PMID 29115570)
- [Lead co-treated with Cadmium co-treated with Mercury co-treated with Copper co-treated with Zinc co-treated with Manganese co-treated with Chromium co-treated with Nickel] results in increased cleavage of CASP9 protein (PMID 29115570)
- Luteolin inhibits the reaction [[Lead co-treated with Cadmium co-treated with Mercury co-treated with Copper co-treated with Zinc co-treated with Manganese co-treated with Chromium co-treated with Nickel] results in increased cleavage of CASP9 protein] (PMID 29115570)
- [Diethylhexyl Phthalate co-treated with diisononyl phthalate co-treated with butylbenzyl phthalate co-treated with lead nitrate co-treated with Mercury] results in decreased expression of CCL20 mRNA (PMID 32949613)
- COMT gene polymorphism affects the susceptibility to Mercury (PMID 19296409)
- COMT gene SNP affects the susceptibility to Mercury (PMID 24593143)
- Mercury inhibits the reaction [fucoxanthin results in increased expression of COX1 mRNA] (PMID 39947444)
- CPOX polymorphism affects the susceptibility to Mercury (PMID 16343843)
- CPOX protein affects the susceptibility to Mercury (PMID 19339664)
- CPOX protein polymorphism affects the susceptibility to Mercury (PMID 19339664)
- Mercury inhibits the reaction [CPOX protein results in decreased carboxylation of coproporphyrinogen III] (PMID 19339664)
- Mercury inhibits the reaction [CPOX protein results in increased chemical synthesis of protoporphyrinogen] (PMID 19339664)
- [Mercury results in decreased activity of CPOX protein] which results in increased abundance of Coproporphyrins (PMID 16214298)
- [Diethylhexyl Phthalate co-treated with diisononyl phthalate co-treated with butylbenzyl phthalate co-treated with lead nitrate co-treated with Mercury] results in decreased expression of CPS1 mRNA (PMID 32949613)
- [Diethylhexyl Phthalate co-treated with diisononyl phthalate co-treated with butylbenzyl phthalate co-treated with lead nitrate co-treated with Mercury] results in decreased expression of CRP mRNA (PMID 32949613)
- [Metals, Heavy results in increased abundance of Mercury] which results in increased secretion of CST3 protein (PMID 39357351)
- [Diethylhexyl Phthalate co-treated with diisononyl phthalate co-treated with butylbenzyl phthalate co-treated with lead nitrate co-treated with Mercury] results in decreased expression of CXCL13 mRNA (PMID 32949613)
- [Diethylhexyl Phthalate co-treated with diisononyl phthalate co-treated with butylbenzyl phthalate co-treated with lead nitrate co-treated with Mercury] results in increased expression of CYP2A6 mRNA (PMID 32949613)
- [diethyl phosphate co-treated with Cotinine co-treated with bis(2,3,3,3-tetrachloropropyl) ether co-treated with Mercury co-treated with Selenium] results in increased expression of DCX mRNA (PMID 37914285)
- [Diethylhexyl Phthalate co-treated with diisononyl phthalate co-treated with butylbenzyl phthalate co-treated with lead nitrate co-treated with Mercury] results in decreased expression of DKK1 mRNA (PMID 32949613)
- [Diethylhexyl Phthalate co-treated with diisononyl phthalate co-treated with butylbenzyl phthalate co-treated with lead nitrate co-treated with Mercury] results in decreased expression of DPT mRNA (PMID 32949613)
- Mercury inhibits the reaction [FAS protein binds to FAS protein] (PMID 16039944)
- GCLC gene polymorphism promotes the reaction [GSTP1 gene polymorphism affects the abundance of Mercury] (PMID 19515364)
- GCLC gene SNP affects the susceptibility to Mercury (PMID 22236634)
- [Mercuric Chloride results in increased abundance of Mercury] which results in decreased expression of GCLC protein (PMID 30359721)
- GCLM gene polymorphism affects the abundance of Mercury (PMID 21925580)
- GCLM polymorphism affects the metabolism of Mercury (PMID 16961004)
- GCLM protein affects the abundance of Mercury (PMID 18560528)
- GPX1 gene SNP affects the susceptibility to Mercury (PMID 22236634)
- GSS gene polymorphism affects the abundance of Mercury (PMID 21967774)
- GSTA1 gene polymorphism affects the abundance of Mercury (PMID 19515364)
- [Diethylhexyl Phthalate co-treated with diisononyl phthalate co-treated with butylbenzyl phthalate co-treated with lead nitrate co-treated with Mercury] results in increased expression of GSTA2 mRNA (PMID 32949613)
- GSTM1 gene polymorphism affects the abundance of Mercury (PMID 25728017)
- GSTM1 gene polymorphism affects the susceptibility to Mercury (PMID 20194072)
- [GSTM1 gene polymorphism co-treated with GSTT1 gene polymorphism] affects the susceptibility to Mercury (PMID 24319713)
- GSTM1 polymorphism affects the susceptibility to Mercury (PMID 17716707)
- [GSTP1 gene polymorphism co-treated with GSTM1 gene polymorphism] affects the abundance of Mercury (PMID 19515364)
- [Mercuric Chloride results in increased abundance of Mercury] which results in decreased expression of GSTM1 protein (PMID 30359721)
- GSTP1 gene affects the abundance of Mercury (PMID 18560528)
- GSTP1 gene polymorphism affects the abundance of Mercury (PMID 19515364, 21967774)
- GSTT1 gene polymorphism promotes the reaction [GSTP1 gene polymorphism affects the abundance of Mercury] (PMID 19515364)
- GSTT1 gene polymorphism affects the abundance of Mercury (PMID 21967774)
- GSTT1 gene polymorphism affects the susceptibility to Mercury (PMID 20194072)
- GSTT1 polymorphism affects the susceptibility to Mercury (PMID 17716707)
- [HAMP protein results in decreased expression of SLC11A2 mRNA] which results in decreased uptake of Mercury (PMID 25772431)
- Acetylcysteine inhibits the reaction [Mercury results in increased expression of HMOX1 mRNA] (PMID 26600472)
- Mercury promotes the reaction [HSF1 protein binds to HMOX1 promoter] (PMID 17244614)
- Mercury promotes the reaction [HSF1 protein binds to HSPA1A promoter] (PMID 17244614)
- HSPA1B gene polymorphism affects the susceptibility to Mercury (PMID 23330093)
- HSPA1L gene polymorphism affects the susceptibility to Mercury (PMID 23330093)
- Mercury inhibits the reaction [IGF1 protein results in increased activity of MTR protein] (PMID 14745455)
- [Diethylhexyl Phthalate co-treated with diisononyl phthalate co-treated with butylbenzyl phthalate co-treated with lead nitrate co-treated with Mercury] results in decreased expression of IGFBP1 mRNA (PMID 32949613)
- Mercury promotes the reaction [Lipopolysaccharides results in increased secretion of IL1B protein] (PMID 20600710)
- [Diethylhexyl Phthalate co-treated with diisononyl phthalate co-treated with butylbenzyl phthalate co-treated with lead nitrate co-treated with Mercury] results in decreased expression of LUM mRNA (PMID 32949613)
- [diethyl phosphate co-treated with Cotinine co-treated with bis(2,3,3,3-tetrachloropropyl) ether co-treated with Mercury co-treated with Selenium] results in increased expression of MAP2 mRNA (PMID 37914285)
- [Diethylhexyl Phthalate co-treated with diisononyl phthalate co-treated with butylbenzyl phthalate co-treated with lead nitrate co-treated with Mercury] results in decreased expression of MIR675 mRNA (PMID 32949613)
- Mercury affects the folding of and results in decreased activity of MME protein (PMID 25673500)
- Mercury affects the reaction [MMP2 promoter polymorphism results in increased expression of MMP2 protein] (PMID 21794897, 21794897)
- MMP9 promoter polymorphism affects the susceptibility to Mercury (PMID 20554312)
- MT1A gene polymorphism affects the abundance of Mercury (PMID 19515364)
- MT1A gene SNP affects the abundance of Mercury (PMID 22233731)
- MT1E gene SNP affects the susceptibility to Mercury (PMID 22236634)
- MT1M gene polymorphism affects the susceptibility to Mercury (PMID 23827881)
- [MT1M gene polymorphism co-treated with MT2A gene polymorphism] affects the susceptibility to Mercury (PMID 23827881)
- MT1M gene SNP affects the abundance of Mercury (PMID 22233731)
- MT2A gene polymorphism affects the susceptibility to Mercury (PMID 23827881)
- MT2A gene SNP affects the abundance of Mercury (PMID 22233731)
- MT4 gene polymorphism affects the abundance of Mercury (PMID 19515364)
- Mercury inhibits the reaction [[Hydroxocobalamin co-treated with S-Adenosylmethionine] results in increased activity of MTR protein alternative form] (PMID 26989453)
- Mercury inhibits the reaction [mecobalamin results in increased activity of MTR protein alternative form] (PMID 26989453)
- Mercury binds to and results in decreased activity of NAT1 protein (PMID 20591428)
- Mercury inhibits the reaction [fucoxanthin results in increased expression of ND1 mRNA] (PMID 39947444)
- Mercury inhibits the reaction [fucoxanthin results in increased expression of ND5 mRNA] (PMID 39947444)
- [Diethylhexyl Phthalate co-treated with diisononyl phthalate co-treated with butylbenzyl phthalate co-treated with lead nitrate co-treated with Mercury] results in decreased expression of NEAT1 mRNA (PMID 32949613)
- [Mercuric Chloride results in increased abundance of Mercury] which results in decreased expression of NFE2L2 protein (PMID 30359721)
- Mercury inhibits the reaction [lipopolysaccharide, E. coli O26-B6 results in increased activity of NFKB1 protein] (PMID 11437639)
- Mercury inhibits the reaction [lipopolysaccharide, E. coli O26-B6 results in increased phosphorylation of and results in increased degradation of NFKBIA protein] (PMID 11437639)
- [Mercuric Chloride results in increased abundance of Mercury] which results in increased expression of NOX4 protein (PMID 30359721)
- Acetylcysteine inhibits the reaction [Mercury results in increased expression of NQO1 mRNA] (PMID 26600472)
- [Diethylhexyl Phthalate co-treated with diisononyl phthalate co-treated with butylbenzyl phthalate co-treated with lead nitrate co-treated with Mercury] results in decreased expression of OMD mRNA (PMID 32949613)
- [Lead co-treated with Cadmium co-treated with Mercury co-treated with Copper co-treated with Zinc co-treated with Manganese co-treated with Chromium co-treated with Nickel] results in increased cleavage of PARP1 protein (PMID 29115570)
- Luteolin inhibits the reaction [[Lead co-treated with Cadmium co-treated with Mercury co-treated with Copper co-treated with Zinc co-treated with Manganese co-treated with Chromium co-treated with Nickel] results in increased cleavage of PARP1 protein] (PMID 29115570)
- [diethyl phosphate co-treated with Cotinine co-treated with bis(2,3,3,3-tetrachloropropyl) ether co-treated with Mercury co-treated with Selenium] results in increased expression of PAX6 mRNA (PMID 37914285)
- [Diethylhexyl Phthalate co-treated with diisononyl phthalate co-treated with butylbenzyl phthalate co-treated with lead nitrate co-treated with Mercury] results in decreased expression of PLAC8 mRNA (PMID 32949613)
- Selenium inhibits the reaction [Mercury results in decreased activity of PON1 protein] (PMID 21543280)
- [diethyl phosphate co-treated with Cotinine co-treated with bis(2,3,3,3-tetrachloropropyl) ether co-treated with Mercury co-treated with Selenium] results in increased expression of RBFOX3 mRNA (PMID 37914285)
- Mercury inhibits the reaction [lipopolysaccharide, E. coli O26-B6 results in increased localization of RELA protein] (PMID 11437639)
- [Diethylhexyl Phthalate co-treated with diisononyl phthalate co-treated with butylbenzyl phthalate co-treated with lead nitrate co-treated with Mercury] results in increased expression of RPS2 mRNA (PMID 32949613)
- [Diethylhexyl Phthalate co-treated with diisononyl phthalate co-treated with butylbenzyl phthalate co-treated with lead nitrate co-treated with Mercury] results in increased expression of SCGN mRNA (PMID 32949613)
- [Mercury results in increased expression of SELENOP protein] which results in increased abundance of Selenium (PMID 27989593)
- SELENOP gene polymorphism affects the abundance of Mercury (PMID 21967774)
- SELENOP protein binds to and results in decreased susceptibility to Mercury (PMID 16451871)
- SLC11A2 mRNA results in increased uptake of Mercury (PMID 25772431)
- Acetylcysteine inhibits the reaction [Mercury results in decreased activity of SLC22A4 protein] (PMID 25490951)
- Cysteine inhibits the reaction [Mercury results in decreased activity of SLC22A4 protein] (PMID 25490951)
- Dithioerythritol inhibits the reaction [Mercury results in decreased activity of SLC22A4 protein] (PMID 25490951)
- Mercury binds to and results in decreased activity of SLC22A4 protein (PMID 25490951)
- SLC22A6 gene SNP affects the susceptibility to and affects the abundance of Mercury (PMID 23052037)
- SLC22A6 gene SNP affects the susceptibility to Mercury (PMID 32946573)
- SLC22A6 protein results in increased transport of [Acetylcysteine co-treated with Mercury] (PMID 15908511)
- SLC22A8 gene SNP affects the susceptibility to and affects the abundance of Mercury (PMID 23052037)
- [SLC22A8 gene SNP affects the susceptibility to Mercury] which affects the abundance of Mercury (PMID 32946573)
- SLC3A2 protein affects the import of Mercury (PMID 28786956)
- SLC6A4 promoter polymorphism affects the susceptibility to Mercury (PMID 20526950)
- SLC7A5 gene SNP affects the susceptibility to and affects the abundance of Mercury (PMID 23052037)
- [Diethylhexyl Phthalate co-treated with diisononyl phthalate co-treated with butylbenzyl phthalate co-treated with lead nitrate co-treated with Mercury] results in increased expression of SNHG25 mRNA (PMID 32949613)
- [Diethylhexyl Phthalate co-treated with diisononyl phthalate co-treated with butylbenzyl phthalate co-treated with lead nitrate co-treated with Mercury] results in increased expression of SNORA13 mRNA (PMID 32949613)
- [Diethylhexyl Phthalate co-treated with diisononyl phthalate co-treated with butylbenzyl phthalate co-treated with lead nitrate co-treated with Mercury] results in increased expression of SNORA50C mRNA (PMID 32949613)
- [Diethylhexyl Phthalate co-treated with diisononyl phthalate co-treated with butylbenzyl phthalate co-treated with lead nitrate co-treated with Mercury] results in increased expression of SNORA64 mRNA (PMID 32949613)
- [Diethylhexyl Phthalate co-treated with diisononyl phthalate co-treated with butylbenzyl phthalate co-treated with lead nitrate co-treated with Mercury] results in increased expression of SNORA65 mRNA (PMID 32949613)
- [Diethylhexyl Phthalate co-treated with diisononyl phthalate co-treated with butylbenzyl phthalate co-treated with lead nitrate co-treated with Mercury] results in increased expression of SNORA72 mRNA (PMID 32949613)
- [Diethylhexyl Phthalate co-treated with diisononyl phthalate co-treated with butylbenzyl phthalate co-treated with lead nitrate co-treated with Mercury] results in decreased expression of SPP2 mRNA (PMID 32949613)
- [Diethylhexyl Phthalate co-treated with diisononyl phthalate co-treated with butylbenzyl phthalate co-treated with lead nitrate co-treated with Mercury] results in decreased expression of SUSD2 mRNA (PMID 32949613)
- Mercury promotes the reaction [Lipopolysaccharides results in increased secretion of TNF protein] (PMID 20600710)
